Wnk
Drosophila melanogaster, iPTMnet

Note: the organism is that of the substrates

Substrates (phosphorylation sites) (1):
- Wnk (Wnk kinase): S632 (UniProt); PMID 33439774
